Enzyme: Transferred to 1.14.14.19
EC 1.14.99.9
Class: Oxidoreductases > Acting on paired donors, with incorporation or reduction of molecular oxygen > Miscellaneous

Comment
  Transferred entry: steroid 17alpha-monooxygenase, now classified as EC 1.14.14.19, steroid 17alpha-monooxygenase

History
  EC 1.14.99.9 created 1961 as EC 1.99.1.9, transferred 1965 to EC 1.14.1.7, transferred 1972 to EC 1.14.99.9, modified 2013, deleted 2015
